Category: Hypothyroidism, Thyroidal, With Spiky Hair And Cleft Palate
Organism: Homo sapiens
Source: DisGeNet, disease

Members (2):
1. BCHE, FOXE1